Reactions and enzymes of one metabolic pathway
1. 2 L-arginine + 2 NADPH + 2 H+ + 2 O2 = 2 Nomega-hydroxy-L-arginine + 2 NADP+ + 2 H2O
   enzyme: nitric-oxide synthase (NADPH) (EC 1.14.13.39) [Homo sapiens NOS1, NOS2, NOS3; Mus musculus Nos1, Nos2, Nos3; Arabidopsis thaliana NOA1]; no enzyme assigned
   note: the former part of multi-step reaction (see R00557, R00558+R00111)   subsequently R00111   NADH (see R10107); natural substrates
   ids: KEGG R00558; MetaCyc RXN-13564; BRENDA BR52112
2. 2 Nomega-hydroxy-L-arginine + NADPH + H+ + 2 O2 = 2 L-citrulline + 2 nitric oxide + NADP+ + 2 H2O
   enzyme: nitric-oxide synthase (NADPH) (EC 1.14.13.39) [Homo sapiens NOS1, NOS2, NOS3; Mus musculus Nos1, Nos2, Nos3; Arabidopsis thaliana NOA1]; no enzyme assigned
   note: the latter part of multi-step reaction (see R00557, R00558+R00111)   following after R00558   NADH (see R10108); natural substrates
   ids: KEGG R00111; MetaCyc RXN-13565; BRENDA BR50160,BS289236
Gene names in square brackets are Swiss-Prot proteins with that EC number.

Pathway: nitric oxide biosynthesis I (plants) (MetaCyc pathway; reactions matched in BKMS-react)